Reaction: H2O + 2,5-Dihydroxybenzoyl-CoA <-> Coenzyme A + 2,5-Dihydroxybenzoate (SABIO-RK)
MetaCyc Reaction: RXN-11741

Arthrobacter sp.: 4-hydroxybenzoyl-CoA thioesterase (EC 3.1.2.23), fcbC (Q04416). Source: Characterization of the 4-hydroxybenzoyl-coenzyme A thioesterase from Arthrobacter sp. strain SU (PMID 12732540).
  H2O + 2,5-Dihydroxybenzoyl-CoA => 2,5-Dihydroxybenzoate + Coenzyme A; rate law Michaelis-Menten; recombinant; pH 7.5, 25 °C; kcat 0.08 ± 0.001 s^-1, kcat/Km(2,5-Dihydroxybenzoyl-CoA) 2700 M^-1 s^-1, Km(2,5-Dihydroxybenzoyl-CoA) 2.9e-05 ± 3e-06 M
Bacillus halodurans: 4-hydroxybenzoyl-CoA thioesterase (EC 3.1.2.23), BH1999 (Q9KBC9). Source: The BH1999 protein of Bacillus halodurans C-125 is gentisyl-coenzyme A thioesterase (PMID 14702308).
  H2O + 2,5-Dihydroxybenzoyl-CoA => Coenzyme A + 2,5-Dihydroxybenzoate; rate law Michaelis-Menten; recombinant; pH 7.5, 25 °C; concentration(unknown compound) 5e-09 M, Km(2,5-Dihydroxybenzoyl-CoA) 4e-06 ± 6e-07 M, kcat/Km(2,5-Dihydroxybenzoyl-CoA) 1.6e+06 M^-1 s^-1, kcat 6.5 ± 0.2 s^-1
  H2O + 2,5-Dihydroxybenzoyl-CoA => 2,5-Dihydroxybenzoate + Coenzyme A
  2,5-Dihydroxybenzoyl-CoA + H2O => Coenzyme A + 2,5-Dihydroxybenzoate
Pseudomonas reinekei: 4-hydroxybenzoyl-CoA thioesterase (EC 3.1.2.23), P56653. Source: The BH1999 protein of Bacillus halodurans C-125 is gentisyl-coenzyme A thioesterase (PMID 14702308).
  H2O + 2,5-Dihydroxybenzoyl-CoA => Coenzyme A + 2,5-Dihydroxybenzoate; rate law Michaelis-Menten; recombinant; pH 7.5, 25 °C; concentration(unknown compound) 1e-08 M, Km(2,5-Dihydroxybenzoyl-CoA) 6e-05 ± 1e-05 M, kcat 8.9 ± 0.6 s^-1, kcat/Km(2,5-Dihydroxybenzoyl-CoA) 1.5e+05 M^-1 s^-1